Pathway figure: Mitochondrial Ca2+ influx and efflux mechanisms
Paper: Molecular identities of mitochondrial Ca2+ influx mechanism: Updated passwords for accessing mitochondrial Ca2+-linked health and disease. Jin O-Uchi, et al. J Gen Physiol. 2012 Jun;139(6):435-443. PMC3362516, F1
Possible Homo sapiens genes, matched automatically to the figure's text: MCU, LETM1, MFN2, MICU1

Caption: Mitochondrial Ca2+ influx and efflux mechanisms. Schematic diagram of mitochondrial Ca2+ channels/transporters for influx and efflux mechanisms. The functional and morphological tight coupling of ER/SR (yellow) and mitochondria is attributed to the specific structure of inter-organelle tether proteins such as mito-fusion protein 2 (gray) (; ). Ca2+-releasing sites of ER/SR, IP3 receptors (IP3R), or RyRs (RyR; green) are facing microdomains between mitochondria and ER/SR (shown as a pink region). Ca2+ release from ER/SR dramatically changes [Ca2+]c at this microdomain (; ). Then, mitochondria sense the high increases of [Ca2+]c at this microdomain, and [Ca2+]c propagates into the mitochondria matrix through a variety of Ca2+ channels/transporters (). Mitochondrial Ca2+ influx (upper part of this figure) is determined by the MCU (blue) (; ), RaM (black) (; ; ), HCX (Letm1; orange) (), mRyR1 (red) (, ), hydroxyl coenzyme Q10 (CoQs) (), mCa1 and mCa2 (), and UCP 2 and UPC 3 () located at the IMM. MICU1 can bind to Ca2+ by its EF hand, but this protein does not make the channel pore because of its single-transmembrane structure (). The mPTP (black) (), NCX (purple) (), and HCX (orange) () contribute to Ca2+ efflux (lower part of this figure) in mammalian cells. Drosophila mitochondria possess another selective Ca2+ release channel (DroCRC; black) with unique featured characteristics intermediate between the permeability transition pore of yeast and mammals (). Letm1 also works as a Ca2+ efflux pathway when [Ca2+]c becomes high () (see also and ). Voltage-dependent anion-selective channels (VDAC; dark green) provide a pathway for Ca2+ and metabolite transport across the outer mitochondrial membrane (OMM). The channels/transporters for which molecular identities are still unknown are shown as black. Red arrows show Ca2+ movements, and blue arrows show other ion movements.
